Cadmium Chloride (part 6 of 32)
Homo sapiens, Comparative Toxicogenomics Database, MeSH D019256

- [Cadmium Chloride results in increased abundance of Cadmium] which results in decreased expression of C1ORF198 mRNA (PMID 35301059)
- [Cadmium Chloride results in increased abundance of Cadmium] which results in increased expression of C1ORF50 mRNA (PMID 35301059)
- [Cadmium Chloride results in increased abundance of Cadmium] which results in increased expression of C1R mRNA (PMID 35301059)
- [Cadmium Chloride results in increased abundance of Cadmium] which results in decreased expression of C20ORF173 mRNA (PMID 35301059)
- [Cadmium Chloride results in increased abundance of Cadmium] which results in increased expression of C20ORF202 mRNA (PMID 35301059)
- [Cadmium Chloride results in increased abundance of Cadmium] which results in decreased expression of C20ORF96 mRNA (PMID 35301059)
- [Cadmium Chloride results in increased abundance of Cadmium] which results in decreased expression of C3ORF20 mRNA (PMID 35301059)
- [Cadmium Chloride results in increased abundance of Cadmium] which results in decreased expression of C6ORF58 mRNA (PMID 35301059)
- [Cadmium Chloride results in increased abundance of Cadmium] which results in increased expression of C6ORF89 mRNA (PMID 35301059)
- [Cadmium Chloride results in increased abundance of Cadmium] which results in decreased expression of C8ORF34 mRNA (PMID 35301059)
- [Cadmium Chloride results in increased abundance of Cadmium] which results in decreased expression of C9ORF153 mRNA (PMID 35301059)
- [Cadmium Chloride results in increased abundance of Cadmium] which results in decreased expression of C9ORF85 mRNA (PMID 35301059)
- [Cadmium Chloride results in increased abundance of Cadmium] which results in increased expression of CA3 mRNA (PMID 35301059)
- [Cadmium Chloride results in increased abundance of Cadmium] which results in decreased expression of CABLES2 mRNA (PMID 35301059)
- [Cadmium Chloride results in increased abundance of Cadmium] which results in decreased expression of CABYR mRNA (PMID 35301059)
- Cadmium Chloride inhibits the reaction [CACNA1B protein results in increased transport of Barium] (PMID 14559144)
- [Cadmium Chloride results in increased abundance of Cadmium] which results in decreased expression of CACNA1C mRNA (PMID 35301059)
- 2-bromopalmitate inhibits the reaction [[Cadmium Chloride results in increased abundance of Cadmium] which results in increased palmitoylation of CALHM5 protein] (PMID 38195004)
- [Cadmium Chloride results in increased abundance of Cadmium] which results in decreased expression of CALHM5 mRNA (PMID 35301059)
- [Cadmium Chloride results in increased abundance of Cadmium] which results in increased palmitoylation of CALHM5 protein (PMID 38195004)
- [Cadmium Chloride results in increased abundance of Cadmium] which results in decreased expression of CALML3 mRNA (PMID 29741670)
- 2-bromopalmitate inhibits the reaction [[Cadmium Chloride results in increased abundance of Cadmium] which results in increased palmitoylation of CALR protein] (PMID 38195004)
- [Cadmium Chloride results in increased abundance of Cadmium] which results in increased palmitoylation of CALR protein (PMID 38195004)
- [Cadmium Chloride results in increased abundance of Cadmium] which results in decreased expression of CAMK2N1 mRNA (PMID 35301059)
- [Cadmium Chloride results in increased abundance of Cadmium] which results in increased expression of CAMKK2 mRNA (PMID 35301059)
- [Cadmium Chloride results in increased abundance of Cadmium] which results in decreased expression of CAMKV mRNA (PMID 35301059)
- [Cadmium Chloride results in increased abundance of Cadmium] which results in increased expression of CAMLG mRNA (PMID 35301059)
- [Cadmium Chloride results in increased abundance of Cadmium] which results in decreased expression of CAMTA2 mRNA (PMID 35301059)
- [Cadmium Chloride results in increased abundance of Cadmium] which results in decreased expression of CAP2 mRNA (PMID 35301059)
- [Cadmium Chloride results in increased abundance of Cadmium] which results in decreased expression of CAPN6 mRNA (PMID 35301059)
- 2-bromopalmitate inhibits the reaction [[Cadmium Chloride results in increased abundance of Cadmium] which results in increased palmitoylation of CAPRIN1 protein] (PMID 38195004)
- [Cadmium Chloride results in increased abundance of Cadmium] which results in increased palmitoylation of CAPRIN1 protein (PMID 38195004)
- [Cadmium Chloride results in increased abundance of Cadmium] which results in increased expression of CAPS2 mRNA (PMID 35301059)
- [Cadmium Chloride results in increased abundance of Cadmium] which results in decreased expression of CARD10 mRNA (PMID 35301059)
- [Cadmium Chloride results in increased abundance of Cadmium] which results in increased expression of CARHSP1 mRNA (PMID 35301059)
- 7-methyl-5-(1-((3-(trifluoromethyl)phenyl)acetyl)-2,3-dihydro-1H-indol-5-yl)-7H-pyrrolo(2,3-d)pyrimidin-4-amine inhibits the reaction [[Cadmium Chloride results in increased abundance of Cadmium] which results in increased expression of CASP1 mRNA] (PMID 37300869)
- Acetylcysteine inhibits the reaction [[Cadmium Chloride co-treated with Lipopolysaccharides] results in increased cleavage of CASP1 protein] (PMID 26809137)
- Acetylcysteine inhibits the reaction [[Cadmium Chloride results in increased abundance of Cadmium] which results in increased expression of CASP1 mRNA] (PMID 37300869)
- Acetylcysteine inhibits the reaction [[Cadmium Chloride results in increased abundance of Cadmium] which results in increased expression of CASP1 protein] (PMID 34510229)
- [Cadmium Chloride co-treated with Lipopolysaccharides] results in increased cleavage of CASP1 protein (PMID 26809137)
- [Cadmium Chloride results in increased abundance of Cadmium] which results in increased expression of CASP1 mRNA (PMID 34510229, 37300869)
- [Cadmium Chloride results in increased abundance of Cadmium] which results in increased expression of CASP1 protein (PMID 34510229)
- MitoTEMPO inhibits the reaction [[Cadmium Chloride co-treated with Lipopolysaccharides] results in increased cleavage of CASP1 protein] (PMID 26809137)
- neoisoliquiritin inhibits the reaction [Cadmium Chloride results in increased cleavage of CASP1 protein] (PMID 38401882)
- neoisoliquiritin inhibits the reaction [Cadmium Chloride results in increased expression of CASP1 mRNA] (PMID 38401882)
- NLRP3 protein affects the reaction [[Cadmium Chloride results in increased abundance of Cadmium] which results in increased expression of CASP1 protein] (PMID 34510229)
- NLRP3 protein affects the reaction [Cadmium Chloride results in increased cleavage of CASP1 protein] (PMID 30796460)
- NLRP3 protein affects the reaction [Cadmium Chloride results in increased expression of CASP1 mRNA] (PMID 30796460)
- NLRP3 protein promotes the reaction [[Cadmium Chloride co-treated with Lipopolysaccharides] results in increased cleavage of CASP1 protein] (PMID 26809137)
- SIRT1 protein inhibits the reaction [Cadmium Chloride results in increased cleavage of CASP1 protein] (PMID 30796460)
- SIRT1 protein inhibits the reaction [Cadmium Chloride results in increased expression of CASP1 mRNA] (PMID 30796460)
- STF 083010 inhibits the reaction [Cadmium Chloride results in increased cleavage of CASP1 protein] (PMID 30796460)
- STF 083010 inhibits the reaction [Cadmium Chloride results in increased expression of CASP1 mRNA] (PMID 30796460)
- tyrosyl-valyl-alanyl-aspartic acid fluoromethyl ketone analog inhibits the reaction [[Cadmium Chloride co-treated with Lipopolysaccharides] results in increased cleavage of CASP1 protein] (PMID 26809137)
- tyrosyl-valyl-alanyl-aspartic acid fluoromethyl ketone analog inhibits the reaction [Cadmium Chloride results in increased cleavage of CASP1 protein] (PMID 30796460)
- XBP1 protein affects the reaction [Cadmium Chloride results in increased expression of CASP1 mRNA] (PMID 30796460)
- XBP1 protein alternative form inhibits the reaction [SIRT1 protein inhibits the reaction [Cadmium Chloride results in increased cleavage of CASP1 protein]] (PMID 30796460)
- [sodium arsenite co-treated with Cadmium Chloride co-treated with chromic oxide co-treated with chromous chloride co-treated with lead acetate] results in increased expression of CASP10 mRNA (PMID 12634122)
- 7-methyl-5-(1-((3-(trifluoromethyl)phenyl)acetyl)-2,3-dihydro-1H-indol-5-yl)-7H-pyrrolo(2,3-d)pyrimidin-4-amine inhibits the reaction [[Cadmium Chloride results in increased abundance of Cadmium] which results in increased cleavage of CASP12 protein] (PMID 37300854)
- Acetylcysteine inhibits the reaction [[Cadmium Chloride results in increased abundance of Cadmium] which results in increased cleavage of CASP12 protein] (PMID 37300854)
- [Cadmium Chloride results in increased abundance of Cadmium] which results in increased cleavage of CASP12 protein (PMID 37300854)
- [Cadmium Chloride results in increased abundance of Cadmium] which results in decreased expression of CASP2 mRNA (PMID 35301059)
- 1,2-bis(2-aminophenoxy)ethane N,N,N',N'-tetraacetic acid acetoxymethyl ester inhibits the reaction [Cadmium Chloride results in increased cleavage of and results in increased activity of CASP3 protein] (PMID 21544200)
- 2-(4-morpholinyl)-8-phenyl-4H-1-benzopyran-4-one inhibits the reaction [fenvalerate inhibits the reaction [[Cadmium Chloride results in increased abundance of Cadmium] which results in increased cleavage of CASP3 protein]] (PMID 28949029)
- 2-(5-benzo(1,3)dioxol-5-yl-2-tert-butyl-3H-imidazol-4-yl)-6-methylpyridine hydrochloride inhibits the reaction [[Cadmium Chloride results in increased abundance of Cadmium] which results in increased cleavage of CASP3 protein] (PMID 30804470)
- 4-(5-benzo(1,3)dioxol-5-yl-4-pyridin-2-yl-1H-imidazol-2-yl)benzamide inhibits the reaction [[Cadmium Chloride results in increased abundance of Cadmium] which results in increased cleavage of CASP3 protein] (PMID 30804470)
- Acetylcysteine inhibits the reaction [[Cadmium Chloride results in increased abundance of Cadmium] which results in decreased expression of CASP3 protein] (PMID 35413622)
- Acetylcysteine inhibits the reaction [Cadmium Chloride results in increased cleavage of and results in increased activity of CASP3 protein] (PMID 18703135)
- [Cadmium Chloride results in increased abundance of Cadmium] which results in decreased expression of CASP3 protein (PMID 35413622)
- [Cadmium Chloride results in increased abundance of Cadmium] which results in increased cleavage of CASP3 protein (PMID 28949029, 30804470, 37300854)
- Cadmium Chloride results in increased cleavage of and results in increased activity of CASP3 protein (PMID 18703135, 21544200)
- Cadmium Chloride results in increased expression of and results in decreased cleavage of CASP3 protein (PMID 34520792)
- Egtazic Acid inhibits the reaction [Cadmium Chloride results in increased cleavage of and results in increased activity of CASP3 protein] (PMID 21544200)
- EIF3I protein affects the reaction [Cadmium Chloride results in increased expression of CASP3 mRNA] (PMID 30090387)
- fenvalerate inhibits the reaction [[Cadmium Chloride results in increased abundance of Cadmium] which results in increased cleavage of CASP3 protein] (PMID 28949029)
- HRAS protein mutant form affects the reaction [Cadmium Chloride results in decreased activity of CASP3 protein] (PMID 23376331)
- MEG3 mRNA inhibits the reaction [Cadmium Chloride results in decreased cleavage of CASP3 protein] (PMID 34520792)
- myxothiazol promotes the reaction [[Cadmium Chloride results in increased abundance of Cadmium] which results in decreased expression of CASP3 protein] (PMID 35413622)
- naringin inhibits the reaction [Cadmium Chloride results in increased cleavage of CASP3 protein] (PMID 28422390)
- salubrinal inhibits the reaction [Cadmium Chloride results in increased cleavage of CASP3 protein] (PMID 21809093)
- TGFB1 protein inhibits the reaction [Cadmium Chloride results in increased expression of CASP3 protein] (PMID 28342888)
- Trifluoperazine inhibits the reaction [Cadmium Chloride results in increased cleavage of and results in increased activity of CASP3 protein] (PMID 21544200)
- [U 0126 co-treated with 2-(4-morpholinyl)-8-phenyl-4H-1-benzopyran-4-one] inhibits the reaction [fenvalerate inhibits the reaction [[Cadmium Chloride results in increased abundance of Cadmium] which results in increased cleavage of CASP3 protein]] (PMID 28949029)
- U 0126 promotes the reaction [fenvalerate inhibits the reaction [[Cadmium Chloride results in increased abundance of Cadmium] which results in increased cleavage of CASP3 protein]] (PMID 28949029)
- [Cadmium Chloride results in increased abundance of Cadmium] which results in increased cleavage of CASP7 protein (PMID 37300854)
- Sirolimus inhibits the reaction [Cadmium Chloride results in increased cleavage of CASP7 protein] (PMID 26046303)
- Cadmium Chloride affects the reaction [Fluorouracil results in decreased expression of CASP8 mRNA] (PMID 23941782)
- [Cadmium Chloride co-treated with Fluorouracil] affects the expression of CASP8 protein (PMID 23941782)
- CASP8 results in decreased susceptibility to Cadmium Chloride (PMID 25448810)
- Decitabine inhibits the reaction [Cadmium Chloride results in decreased expression of CASP8 mRNA] (PMID 25448810)
- Fluorouracil affects the reaction [Cadmium Chloride results in decreased expression of CASP8 mRNA] (PMID 23941782)
- TGFB1 protein inhibits the reaction [Cadmium Chloride results in increased expression of CASP8 protein] (PMID 28342888)
- Cadmium Chloride promotes the reaction [Fluorouracil results in decreased expression of CASP9 mRNA] (PMID 23941782)
- Fluorouracil inhibits the reaction [Cadmium Chloride results in increased expression of CASP9 mRNA] (PMID 23941782)
- GJA1 promotes the reaction [Cadmium Chloride affects the phosphorylation of CASP9 protein] (PMID 28651161)
- TGFB1 protein inhibits the reaction [Cadmium Chloride results in increased expression of CASP9 protein] (PMID 28342888)
- [[Cadmium Chloride results in increased abundance of Cadmium] which co-treated with Palmitic Acid] results in decreased expression of CAT mRNA (PMID 39296152)
- [sodium arsenite co-treated with Cadmium Chloride co-treated with chromic oxide co-treated with chromous chloride co-treated with lead acetate] results in decreased expression of CAT mRNA (PMID 12634122)
- T0901317 inhibits the reaction [Cadmium Chloride results in decreased expression of CAT mRNA] (PMID 25980575)
- [titanium dioxide co-treated with Cadmium Chloride] results in decreased activity of CAT protein (PMID 21671166)
- vanillin inhibits the reaction [Cadmium Chloride results in decreased activity of CAT protein] (PMID 37336463)
- [Cadmium Chloride results in increased abundance of Cadmium] which results in decreased expression of CBARP mRNA (PMID 35301059)
- [Cadmium Chloride results in increased abundance of Cadmium] which results in decreased expression of CBL mRNA (PMID 35301059)
- [Cadmium Chloride results in increased abundance of Cadmium] which results in decreased expression of CBLL1 mRNA (PMID 35301059)
- [Cadmium Chloride results in increased abundance of Cadmium] which results in increased expression of CBX6 mRNA (PMID 35301059)
- [Cadmium Chloride results in increased abundance of Cadmium] which results in increased expression of CC2D1B mRNA (PMID 35301059)
- [Cadmium Chloride results in increased abundance of Cadmium] which results in increased expression of CC2D2B mRNA (PMID 35301059)
- [Cadmium Chloride results in increased abundance of Cadmium] which results in decreased expression of CCAR1 mRNA (PMID 35301059)
- [Cadmium Chloride results in increased abundance of Cadmium] which results in increased expression of CCDC107 mRNA (PMID 35301059)
- [Cadmium Chloride results in increased abundance of Cadmium] which results in decreased expression of CCDC112 mRNA (PMID 35301059)
- Cadmium Chloride results in increased expression of and results in increased methylation of CCDC117 mRNA (PMID 33830842)
- [Cadmium Chloride results in increased abundance of Cadmium] which results in increased expression of CCDC138 mRNA (PMID 35301059)
- [Cadmium Chloride results in increased abundance of Cadmium] which results in increased expression of CCDC172 mRNA (PMID 31738976)
- 2-bromopalmitate inhibits the reaction [[Cadmium Chloride results in increased abundance of Cadmium] which results in increased palmitoylation of CCDC174 protein] (PMID 38195004)
- [Cadmium Chloride results in increased abundance of Cadmium] which results in increased palmitoylation of CCDC174 protein (PMID 38195004)
- [Cadmium Chloride results in increased abundance of Cadmium] which results in decreased expression of CCDC32 mRNA (PMID 35301059)
- [Cadmium Chloride results in increased abundance of Cadmium] which results in decreased expression of CCDC33 mRNA (PMID 35301059)
- [Cadmium Chloride results in increased abundance of Cadmium] which results in increased expression of CCDC51 mRNA (PMID 35301059)
- [Cadmium Chloride results in increased abundance of Cadmium] which results in decreased expression of CCDC59 mRNA (PMID 35301059)
- [Cadmium Chloride results in increased abundance of Cadmium] which results in decreased expression of CCDC6 mRNA (PMID 35301059)
- [Cadmium Chloride results in increased abundance of Cadmium] which results in increased expression of CCDC85A mRNA (PMID 35301059)
- Acetylcysteine inhibits the reaction [Cadmium Chloride results in increased localization of CCDC85C protein] (PMID 38185225)
- Cadmium Chloride promotes the reaction [CCDC85C protein binds to PLK4 protein] (PMID 38185225)
- Cadmium Chloride promotes the reaction [[CCDC85C protein binds to PLK4 protein] which results in increased localization of CCDC85C protein] (PMID 38185225)
- Cadmium Chloride promotes the reaction [[CCDC85C protein binds to PLK4 protein] which results in increased localization of PLK4 protein] (PMID 38185225)
- Cadmium Chloride results in increased expression of and results in increased localization of CCDC85C protein (PMID 38185225)
- CCDC85C protein promotes the reaction [Cadmium Chloride results in increased expression of PLK4 protein] (PMID 38185225)
- CCDC85C protein promotes the reaction [Cadmium Chloride results in increased localization of PLK4 protein] (PMID 38185225)
- GCLM protein promotes the reaction [Cadmium Chloride results in increased localization of CCDC85C protein] (PMID 38185225)
- 2-bromopalmitate inhibits the reaction [[Cadmium Chloride results in increased abundance of Cadmium] which results in increased palmitoylation of CCDC86 protein] (PMID 38195004)
- [Cadmium Chloride results in increased abundance of Cadmium] which results in increased palmitoylation of CCDC86 protein (PMID 38195004)
- [Cadmium Chloride results in increased abundance of Cadmium] which results in increased expression of CCDC88A mRNA (PMID 35301059)
- [Cadmium Chloride results in increased abundance of Cadmium] which results in decreased expression of CCDC92 mRNA (PMID 35301059)
- [Cadmium Chloride results in increased abundance of Cadmium] which results in decreased expression of CCDC97 mRNA (PMID 35301059)
- [Cadmium Chloride results in increased abundance of Cadmium] which results in decreased expression of CCK mRNA (PMID 35301059)
- Acetylcysteine inhibits the reaction [Cadmium Chloride results in decreased expression of CCL11 protein] (PMID 26138014)
- [Cadmium Chloride results in increased abundance of Cadmium] which results in increased expression of CCL15 mRNA (PMID 31738976)
- Acetylcysteine inhibits the reaction [Cadmium Chloride results in increased secretion of CCL17 protein] (PMID 26138014)
- [Cadmium Chloride results in increased abundance of Cadmium] which results in decreased expression of CCL17 mRNA (PMID 35301059)
- Acetylcysteine inhibits the reaction [Cadmium Chloride results in decreased expression of CCL18 protein] (PMID 26138014)
- 2-(4-morpholinyl)-8-phenyl-4H-1-benzopyran-4-one inhibits the reaction [[Cadmium Chloride results in increased abundance of Cadmium] which results in increased secretion of CCL2 protein] (PMID 33075233)
- [Cadmium Chloride co-treated with Lipopolysaccharides] results in increased expression of CCL2 mRNA (PMID 26809137)
- Cadmium Chloride promotes the reaction [lipopolysaccharide, E coli O55-B5 results in increased secretion of CCL2 protein] (PMID 36416909)
- [Cadmium Chloride results in increased abundance of Cadmium] which affects the expression of CCL2 mRNA (PMID 35301059)
- [Cadmium Chloride results in increased abundance of Cadmium] which results in increased expression of CCL2 mRNA (PMID 33075233)
- [Cadmium Chloride results in increased abundance of Cadmium] which results in increased secretion of CCL2 protein (PMID 33075233)
- pyrazolanthrone inhibits the reaction [[Cadmium Chloride results in increased abundance of Cadmium] which results in increased secretion of CCL2 protein] (PMID 33075233)
- Ro 32-0432 inhibits the reaction [[Cadmium Chloride results in increased abundance of Cadmium] which results in increased secretion of CCL2 protein] (PMID 33075233)
- SB 203580 inhibits the reaction [[Cadmium Chloride results in increased abundance of Cadmium] which results in increased secretion of CCL2 protein] (PMID 33075233)
- U 0126 inhibits the reaction [[Cadmium Chloride results in increased abundance of Cadmium] which results in increased secretion of CCL2 protein] (PMID 33075233)
- [Cadmium Chloride results in increased abundance of Cadmium] which results in increased secretion of CCL20 protein (PMID 27801555)
- [Cadmium Chloride results in increased abundance of Cadmium] which results in decreased expression of CCL23 mRNA (PMID 35301059)
- Acetylcysteine inhibits the reaction [Cadmium Chloride results in increased expression of and results in increased secretion of CCL24 protein] (PMID 26138014)
- Cadmium Chloride results in increased expression of and results in increased secretion of CCL24 protein (PMID 26138014)
- [Cadmium Chloride results in increased abundance of Cadmium] which results in decreased expression of CCL28 mRNA (PMID 29741670)
- Cadmium Chloride promotes the reaction [lipopolysaccharide, E coli O55-B5 results in increased secretion of CCL3 protein] (PMID 36416909)
- Acetylcysteine inhibits the reaction [Cadmium Chloride results in increased secretion of CCL5 protein] (PMID 26138014)
- [Cadmium Chloride results in increased abundance of Cadmium] which results in decreased expression of CCL5 mRNA (PMID 35301059)
- Acetylcysteine inhibits the reaction [Cadmium Chloride results in increased secretion of CCL8 protein] (PMID 26138014)
- [Cadmium Chloride results in increased abundance of Cadmium] which results in increased expression of CCM2 mRNA (PMID 35301059)
- [Cadmium Chloride results in increased abundance of Cadmium] which results in increased expression of CCN2 mRNA (PMID 36602393)
- [Cadmium Chloride results in increased abundance of Cadmium] which results in decreased expression of CCN3 mRNA (PMID 29741670)
- Cadmium Chloride affects the reaction [Fluorouracil affects the expression of CCNA1 mRNA] (PMID 23941782)
- [Cadmium Chloride co-treated with Fluorouracil] affects the expression of CCNA1 protein (PMID 23941782)
- Fluorouracil affects the reaction [Cadmium Chloride affects the expression of CCNA1 mRNA] (PMID 23941782)
- [2-(2-chloro-4-iodophenylamino)-N-cyclopropylmethoxy-3,4-difluoro-5-bromobenzamide co-treated with Wortmannin] inhibits the reaction [Cadmium Chloride results in increased expression of CCNB1 protein] (PMID 26385184)
- [Cadmium Chloride results in increased abundance of Cadmium] which results in increased expression of CCNB1 protein (PMID 28176351)
- GJA1 protein affects the reaction [[Cadmium Chloride results in increased abundance of Cadmium] which results in increased expression of CCNB1 protein] (PMID 28176351)
- RTKI cpd inhibits the reaction [Cadmium Chloride results in increased expression of CCNB1 protein] (PMID 26385184)
- [Cadmium Chloride results in increased abundance of Cadmium] which results in increased expression of CCNB2 mRNA (PMID 35301059)
- 2-(2-amino-3-methoxyphenyl)-4H-1-benzopyran-4-one inhibits the reaction [[Cadmium Chloride results in increased abundance of Cadmium] which results in increased expression of CCND1 protein] (PMID 33818655)
- 3-methyladenine inhibits the reaction [[Lactic Acid co-treated with [Cadmium Chloride results in increased abundance of Cadmium]] results in increased expression of CCND1 protein] (PMID 36336208)
- [4,4',4''-(4-propyl-((1)H)-pyrazole-1,3,5-triyl) tris-phenol co-treated with Cadmium Chloride] results in increased expression of CCND1 mRNA (PMID 20219890)
- Cadmium Chloride affects the reaction [Fluorouracil affects the expression of CCND1 mRNA] (PMID 23941782)
- [Cadmium Chloride co-treated with Fluorouracil] affects the expression of CCND1 protein (PMID 23941782)
- Cadmium Chloride promotes the reaction [ESR1 protein binds to CCND1 promoter] (PMID 20219890)
- Cadmium Chloride promotes the reaction [JUN protein binds to CCND1 promoter] (PMID 20219890)
- [Cadmium Chloride results in increased abundance of Cadmium] which affects the expression of CCND1 mRNA (PMID 36671501)
- [Cadmium Chloride results in increased abundance of Cadmium] which results in increased expression of CCND1 protein (PMID 28176351, 33818655, 36336208)
- ESR1 mutant form inhibits the reaction [Cadmium Chloride results in increased expression of CCND1 mRNA] (PMID 20219890)
- Fluorouracil affects the reaction [Cadmium Chloride affects the expression of CCND1 mRNA] (PMID 23941782)
- Fulvestrant inhibits the reaction [Cadmium Chloride results in increased expression of CCND1 mRNA] (PMID 20219890)
- Fulvestrant inhibits the reaction [Cadmium Chloride results in increased expression of CCND1 protein] (PMID 20219890)
- GJA1 promotes the reaction [Cadmium Chloride results in increased expression of CCND1 protein] (PMID 28651161)
- GJA1 protein affects the reaction [[Cadmium Chloride results in increased abundance of Cadmium] which results in increased expression of CCND1 protein] (PMID 28176351)
- JUN mutant form inhibits the reaction [Cadmium Chloride results in increased expression of CCND1 mRNA] (PMID 20219890)
- JUN mutant form inhibits the reaction [Cadmium Chloride results in increased expression of CCND1 protein] (PMID 20219890)
- [Lactic Acid co-treated with [Cadmium Chloride results in increased abundance of Cadmium]] results in increased expression of CCND1 protein (PMID 36336208)
- [Lactic Acid promotes the reaction [Cadmium Chloride results in increased abundance of Cadmium]] which results in increased expression of CCND1 protein (PMID 36336208)
- PKM protein affects the reaction [[Lactic Acid promotes the reaction [Cadmium Chloride results in increased abundance of Cadmium]] which results in increased expression of CCND1 protein] (PMID 36336208)
- STAT3 protein inhibits the reaction [Cadmium Chloride results in decreased expression of CCND1 mRNA] (PMID 33813002)
- [2-(2-chloro-4-iodophenylamino)-N-cyclopropylmethoxy-3,4-difluoro-5-bromobenzamide co-treated with Wortmannin] inhibits the reaction [Cadmium Chloride results in increased expression of CCNE1 protein] (PMID 26385184)
- 3-methyladenine inhibits the reaction [Lactic Acid promotes the reaction [[Cadmium Chloride results in increased abundance of Cadmium] which results in increased expression of CCNE1 protein]] (PMID 36336208)
- [Cadmium Chloride results in increased abundance of Cadmium] which results in increased expression of CCNE1 mRNA (PMID 35301059)
- [Cadmium Chloride results in increased abundance of Cadmium] which results in increased expression of CCNE1 protein (PMID 36336208)
- Lactic Acid promotes the reaction [[Cadmium Chloride results in increased abundance of Cadmium] which results in increased expression of CCNE1 protein] (PMID 36336208)
- PKM protein affects the reaction [Lactic Acid promotes the reaction [[Cadmium Chloride results in increased abundance of Cadmium] which results in increased expression of CCNE1 protein]] (PMID 36336208)
- RTKI cpd inhibits the reaction [Cadmium Chloride results in increased expression of CCNE1 protein] (PMID 26385184)
- [Cadmium Chloride results in increased abundance of Cadmium] which results in decreased expression of CCNK mRNA (PMID 35301059)
- [Cadmium Chloride results in increased abundance of Cadmium] which results in decreased expression of CCNT1 mRNA (PMID 35301059)
- [Cadmium Chloride results in increased abundance of Cadmium] which results in increased expression of CCP110 mRNA (PMID 35301059)
- [Cadmium Chloride results in increased abundance of Cadmium] which results in decreased expression of CCRL2 mRNA (PMID 35301059)
- [Cadmium Chloride results in increased abundance of Cadmium] which results in increased expression of CCS mRNA (PMID 35301059)
- [Cadmium Chloride results in increased abundance of Cadmium] which results in decreased expression of CCSER2 mRNA (PMID 35301059)
- [Cadmium Chloride results in increased abundance of Cadmium] which results in increased expression of CCT7 mRNA (PMID 35301059)
- [Cadmium Chloride results in increased abundance of Cadmium] which results in increased expression of CCT8 mRNA (PMID 35301059)
